# ALOX5 (Polyunsaturated fatty acid 5-lipoxygenase, P09917), Homo sapiens

Lipid metabolism enzyme curated in SwissLipids (SLP:000000669). Curated reactions: 16.

1. (5S)-hydroperoxy-(6E,8Z,11Z,14Z)-eicosatetraenoate => H2O + Leukotriene A4 (RHEA:17962)
2. O2 + 15(S)-HETE => (5S,15S)-5-hydroperoxy-15-HETE(1-) (RHEA:48625)
3. O2 + 18-hydroxy-(5Z,8Z,11Z,14Z,16E)-eicosapentaenoate => (5S)-hydroperoxy-18-hydroxy-(6E,8Z,11Z,14Z,16E)-eicosapentaenoate (RHEA:48861)
4. (5Z,8Z,11Z,14Z)-eicosatetraenoate + O2 => (5S)-hydroperoxy-(6E,8Z,11Z,14Z)-eicosatetraenoate (RHEA:17486)
5. (18S)-hydroxy-(5Z,8Z,11Z,14Z,16E)-eicosapentaenoate + O2 => (5S)-hydroperoxy-(18S)-hydroxy-(6E,8Z,11Z,14Z,16E)-eicosapentaenoate (RHEA:50205)
6. 5(S)-hydroperoxy-18(R)-hydroxy-(6E,8Z,11Z,14Z,16E)-eicosapentaenoate => (5S,6S)-epoxy-18(R)-hydroxy-(7E,9E,11Z,14Z,16E)-eicosapentaenoate + H2O (RHEA:50269)
7. 1 (5S)-hydroperoxy-18-hydroxy-(6E,8Z,11Z,14Z,16E)-eicosapentaenoate => 1 (5S,6S)-epoxy-18-hydroxy-(7E,9E,11Z,14Z,16E)-eicosapentaenoate + 1 H2O (RHEA:50845)
8. 1 (18R)-hydroxy-(5Z,8Z,11Z,14Z,16E)-eicosapentaenoate + 1 O2 => 1 (5S)-hydroperoxy-(18R)-hydroxy-(6E,8Z,11Z,14Z,16E)-eicosapentaenoate (RHEA:51969)
9. 1 (5S)-hydroperoxy-(18S)-hydroxy-(6E,8Z,11Z,14Z,16E)-eicosapentaenoate => 1 (5S,6S)-epoxy-(18S)-hydroxy-(7E,9E,11Z,14Z,16E)-eicosapentaenoate + 1 H2O (RHEA:39108)
10. (5Z,8Z,11Z,14Z,17Z)-eicosapentaenoate + O2 => 5-hydroperoxy-(6E,8Z,11Z,14Z,17Z)-eicosapentaenoate (RHEA:62601)
11. (4Z,7Z,10Z,13Z,16Z,19Z)-docosahexaenoate + O2 => 7-hydroperoxy-(4Z,8E,10Z,13Z,16Z,19Z)-docosahexaenoate (RHEA:62605)
12. (5Z,8Z)-eicosadienoate + O2 => (5S)-hydroperoxy-(6E,8Z)-eicosadienoate (RHEA:62645)
13. (12S)-hydroxy-(5Z,8Z,10E,14Z)-eicosatetraenoate + O2 => (5S)-hydroperoxy-(12S)-hydroxy-(6E,8Z,10E,14Z)-eicosatetraenoate (RHEA:62649)
14. (4Z,7Z,10Z,13Z,16Z,19Z)-docosahexaenoate + O2 => 7S-hydroperoxy-(4Z,8E,10Z,13Z,16Z,19Z)-docosahexaenoate (RHEA:64669)
15. O2 + (4Z,7Z,10Z,13Z,16Z,19Z)-docosahexaenoate => (14S)-hydroperoxy-(4Z,7Z,10Z,12E,16Z,19Z)-docosahexaenoate (RHEA:41333)
16. 1 (4Z,7Z,10Z,13Z,16Z,19Z)-docosahexaenoate + 1 O2 => 1 (17S)-hydroperoxy-(4Z,7Z,10Z,13Z,15E,19Z)-docosahexaenoate (RHEA:50841)